A biochemical reaction

Equation
6-Hydroxynicotinate + H2O + Oxygen <=> 2,6-Dihydroxynicotinate + Hydrogen peroxide

Compounds
  H2O (C00001, H2O)
  Oxygen (C00007, O2)
  Hydrogen peroxide (C00027, H2O2)
  6-Hydroxynicotinate (C01020, C6H5NO3)
  2,6-Dihydroxynicotinate (C15523, C6H5NO4)

Substrate-product pairs
  6-Hydroxynicotinate / 2,6-Dihydroxynicotinate (RC01860)
  Oxygen / Hydrogen peroxide (RC02755)

Pathways
  Nicotinate and nicotinamide metabolism (map00760)

This reaction is 6-hydroxynicotinate:O2 oxidoreductase.
KEGG reaction R07221

Enzymes
  6-hydroxynicotinate dehydrogenase (EC 1.17.3.3)

Cross-references
  RHEA: 22811
